CueR2 regulon
Shewanella putrefaciens CN-32, RegPrecise 3

Biological process: Copper resistance
Effector: Copper ion, (Cu+)
Regulator family: MerR
Regulator locus tag: Sputcn32_0271
Regulog: CueR2 - Shewanellaceae
Regulator type: Transcription factor
Regulation mode: activator
Size: 2 genes in 1 operons
Method: comparative genomics reconstruction; positions are relative to the first gene's start codon

Regulated operons:
Operon cueR2-copA
  Site: AGCTGTGTGTTACACACAGAG at -66 (score 6.1)
  cueR2 (Sputcn32_0271): Copper-responsive transcriptional regulator, MerR family
  copA (Sputcn32_0270): Lead, cadmium, zinc and mercury transporting ATPase (EC 3.6.3.3) (EC 3.6.3.5); Copper-translocating P-type ATPase (EC 3.6.3.4)
